Androgen and estrogen synthesis and metabolism in Homo sapiens
Subsystem of Recon3D, a genome-scale metabolic model of Homo sapiens. It holds 26 reactions and 46 genes.

1. Quinine 3-Monooxygenase, EC 1.14.14.1
   Estrone cytosol + H+ + NADPH + O2 -> 2-Hydroxyestrone + H2O + NADP+  (cytosol)

2. Catechol O-Methyltransferase, EC 2.1.1.6
   2-Hydroxyestrone + S-Adenosyl-L-methionine <-> 2-Methoxyestrone + S-Adenosyl-L-homocysteine + H+  (cytosol)

3. Catechol O-Methyltransferase, EC 2.1.1.6
   2-Hydroxyestradiol-17beta + S-Adenosyl-L-methionine <-> 2-Methoxyestradiol-17beta + S-Adenosyl-L-homocysteine + H+  (cytosol)

4. Quinine 3-Monooxygenase
   Estradiol c + H+ + NADPH + O2 -> H2O + 4,17 dihydroxy estradiol + NADP+  (cytosol)

5. Peroxidase
   17beta-estradiol-3,4-semiquinone + 2 H2O <-> Hydrogen peroxide + 4,17 dihydroxy estradiol  (cytosol)
   Genes: MPO or TPO or PRDX6 or LPO or EPX

6. Unspecific Monooxygenase, EC 1.14.14.1
   Estradiol c + H+ + NADPH + O2 -> 2-Hydroxyestradiol-17beta + H2O + NADP+  (cytosol)

7. 3Alpha-Hydroxysteroid 3-Dehydrogenase (Si-Specific)
   5alpha-androstane-3alpha,17beta-diol + NADP+ <-> 5alpha-Dihydrotestosterone + H+ + NADPH  (cytosol)

8. Steryl-Sulfatase
   5alpha-Dihydrotestosterone + H+ + Sulfate <-> 5alpha-Dihydrotestosterone sulfate + H2O  (cytosol)
   Genes: STS

9. Steroid 17Alpha-Monooxygenase
   H+ + NADPH + O2 + Prgnlone c -> 17alpha-Hydroxypregnenolone + H2O + NADP+  (cytosol)
   Genes: CYP17A1

10. 17Alpha-Hydroxypregnenolone Acetaldehyde-Lyase
   17alpha-Hydroxypregnenolone + 2 H+ + 2 NADPH + O2 -> Acetaldehyde + Dehydroepiandrosterone + 2 H2O + 2 NADP+  (cytosol)
   Genes: CYP17A1

11. 3Beta-Hydroxy-Delta5-Steroid Dehydrogenase
   Dehydroepiandrosterone + NAD+ -> Androst-5-Ene-3,17-Dione + H+ + NADH  (cytosol)
   Genes: HSD3B1 or HSD3B2

12. Steroid Delta-Isomerase
   Androst-5-Ene-3,17-Dione + H+ + NAD+ -> Androst-4-ene-3,17-dione + NADH  (cytosol)
   Genes: HSD3B1 or HSD3B2

13. Delta4-3-Oxosteroid 5Beta-Reductase
   Androst-4-ene-3,17-dione + H+ + NADPH <-> 5alpha-androstane-3,17-dione + NADP+  (cytosol)
   Genes: AKR1D1

14. 3 (Or 17)Alpha-Hydroxysteroid Dehydrogenase
   5alpha-androstane-3,17-dione + H+ + NADH -> Andrstrn c + NAD+  (cytosol)
   Genes: AKR1C2 or AKR1C1 or AKR1C3 or AKR1C4

15. Steryl-Sulfatase
   Andrstrn c + H+ + Sulfate <-> Androsterone Sulfate + H2O  (cytosol)
   Genes: STS

16. 3 (Or 17)Alpha-Hydroxysteroid Dehydrogenase
   5alpha-androstane-3,17-dione + H+ + NADPH -> Andrstrn c + NADP+  (cytosol)
   Genes: AKR1C2 or AKR1C1 or AKR1C3 or AKR1C4

17. Alcohol Sulfotransferase
   17alpha-Hydroxypregnenolone + 3'-Phosphoadenylyl sulfate -> 17Alpha-Hydroxypregnenolone Sulfate + H+ + Adenosine 3',5'-bisphosphate  (cytosol)
   Genes: SULT2B1

18. 3Beta-Hydroxy-Delta5-Steroid Dehydrogenase
   17alpha-Hydroxypregnenolone + NAD+ -> Pregn-5-Ene-3,20-Dione-17-Ol + H+ + NADH  (cytosol)
   Genes: HSD3B1 or HSD3B2

19. Steroid Delta-Isomerase
   Pregn-5-Ene-3,20-Dione-17-Ol -> 17alpha-Hydroxyprogesterone  (cytosol)
   Genes: HSD3B1 or HSD3B2

20. 3Beta-Hydroxy-Delta5-Steroid Dehydrogenase
   Dehydroepiandrosterone + NAD+ -> Androst-5-Ene-3,17-Dione + H+ + NADH  (endoplasmic reticulum)
   Genes: HSD3B1 or HSD3B2

21. Steroid Delta-Isomerase
   Androst-5-Ene-3,17-Dione + H+ + NAD+ -> Androst-4-ene-3,17-dione + NADH  (endoplasmic reticulum)
   Genes: HSD3B1 or HSD3B2

22. Unspecific Monooxygenase
   2 H+ + O2 + Tststerone c -> H2O + W hydroxy testosterone; 19-Hydroxytestosterone  (cytosol)
   Genes: CYP3A43 or CYP2D6 or CYP3A5 or CYP2C18 or CYP2E1 or CYP2J2 or CYP19A1 or CYP1B1 or CYP2C9 or CYP2C8 or CYP1A1 or CYP1A2 or CYP4B1 or CYP2U1 or CYP3A4 or CYP3A7 or CYP2C19 or CYP2S1 or CYP4F11 or CYP4Z1 or CYP4F12 or CYP4X1 or CYP4F8 or CYP2B6 or CYP2F1 or CYP2A13 or CYP2A7 or CYP2A6

23. Peroxidase
   17beta-estradiol-3,4-semiquinone + 2 H2O <-> Hydrogen peroxide + 4,17 dihydroxy estradiol  (lysosome)
   Genes: MPO or TPO or PRDX6 or LPO or EPX

24. Unspecific Monooxygenase, EC 1.14.13.-, 1.14.14.1
   Estrone cytosol + H+ + NADPH + O2 -> 16alpha-Hydroxyestrone + H2O + NADP+  (cytosol)

25. Unspecific Monooxygenase, EC 1.14.13.-, 1.14.14.1
   Estrone cytosol + H+ + NADPH + O2 -> 16alpha-Hydroxyestrone + H2O + NADP+  (endoplasmic reticulum)
   Genes: CYP1A1 or CYP1A2 or CYP2E1 or CYP3A4 or CYP2C8 or CYP2D6 or CYP2A6 or CYP19A1 or CYP2C9 or CYP4B1 or CYP2B6 or CYP3A5 or CYP2A7 or CYP3A7 or CYP2F1 or CYP2C18 or CYP2J2 or CYP4F8 or CYP1B1 or CYP2A13 or CYP4Z1 or CYP4X1 or CYP2S1 or CYP3A43 or CYP4F11 or CYP4F12

26. 3-Oxo-5Alpha-Steroid 4-Dehydrogenase (NADP+)
   H+ + NADPH + Tststerone c -> 5alpha-Dihydrotestosterone + NADP+  (cytosol)
   Genes: SRD5A2 or SRD5A3 or SRD5A1

Genes: CYP17A1, SULT2B1, HSD3B1, HSD3B2, AKR1C2, AKR1C1, AKR1C3, AKR1C4, CYP3A43, CYP2D6, CYP3A5, CYP2C18, CYP2E1, CYP2J2, CYP19A1, CYP1B1, CYP2C9, CYP2C8, CYP1A1, CYP1A2, CYP4B1, CYP2U1, CYP3A4, CYP3A7, CYP2C19, CYP2S1, CYP4F11, CYP4Z1, CYP4F12, CYP4X1, CYP4F8, CYP2B6, CYP2F1, CYP2A13, CYP2A7, CYP2A6, MPO, TPO, PRDX6, LPO, EPX, STS, SRD5A2, SRD5A3, SRD5A1, AKR1D1